Curated chemical-gene interactions, Comparative Toxicogenomics Database (part 1 of 2)
Organism: Homo sapiens

The compound results in decreased expression of mRNA:
- BCL2, BCL2L1, BIRC5, CCND1, CDK6 (PMID 32645343)
- BIRC2, BIRC3, IL6 (PMID 16380446)
- CYBB, NOX1, NOX4 (PMID 24835767)
- CFLAR, XIAP (PMID 16174796)
- MIR21, NFKBIA (PMID 35298964)
- EFEMP1 (PMID 19208748)
- HAX1 (PMID 19679660)
- TINF2 (PMID 21731707)

The compound results in decreased expression of protein:
- CYBB, NOX1, NOX4 (PMID 24835767)
- BCL2L1, CFLAR (PMID 16173963)
- BIRC2, BIRC3 (PMID 19679660)
- ICAM1 (PMID 23503627)
- IKBKB (PMID 15564333)
- NCR1 (PMID 19229052)
- SLC39A8 (PMID 22345571)
- XIAP (PMID 15964800)

The compound results in increased expression of protein:
- BCL2L11 (PMID 20067466)
- GCLC (PMID 35298964)
- INSR (PMID 15564333)
- NFKBIA (PMID 32822738)
- XIAP (PMID 19679660)

The compound results in decreased secretion of protein:
- CXCL8, IL6, TNF (PMID 15564333)
- IL18, IL1B (PMID 20421217)

The compound results in decreased activity of protein:
- NFKB1, NFKB2 (PMID 16173963)
- IKBKB (PMID 21135123)
- NLRP3 (PMID 29378952)
- RELA (PMID 15564333)

The compound results in increased expression of mRNA:
- HDAC1, SIRT1 (PMID 21957481)
- IL1B (PMID 21219853)

The compound results in decreased phosphorylation of protein:
- NFKBIA (PMID 35298964)
- RELA (PMID 39189708)

The compound results in decreased susceptibility to protein:
- IGF2 (PMID 24055520)

The compound results in decreased expression of protein modified form:
- RELA (PMID 30911355)

Interactions in context:
- the compound inhibits the reaction [ERBB2 results in increased expression of ABCG2 mRNA] (PMID 21712253)
- the compound inhibits the reaction [ERBB2 results in increased expression of ABCG2 protein] (PMID 21712253)
- the compound inhibits the reaction [VULM 1457 results in decreased expression of ACKR5 protein] (PMID 16474185)
- the compound inhibits the reaction [ADIPOQ protein results in increased expression of FTH1 protein] (PMID 18931039)
- the compound inhibits the reaction [ADIPOQ protein results in increased expression of ICAM1 protein] (PMID 18931039)
- the compound inhibits the reaction [ADIPOQ protein results in increased phosphorylation of NFKBIA protein] (PMID 18931039)
- the compound inhibits the reaction [AGT protein modified form results in increased secretion of IL6 protein] (PMID 30354818)
- the compound inhibits the reaction [AGT protein modified form results in increased secretion of TNF protein] (PMID 30354818)
- the compound inhibits the reaction [ALB protein modified form results in increased expression of ICAM1 mRNA] (PMID 20580385)
- the compound inhibits the reaction [ALB protein modified form results in increased expression of SELE mRNA] (PMID 20580385)
- the compound inhibits the reaction [ALB protein modified form results in increased expression of VCAM1 mRNA] (PMID 20580385)
- the compound inhibits the reaction [bisphenol A results in decreased expression of APOA1 mRNA] (PMID 31842455)
- the compound inhibits the reaction [bisphenol A results in increased expression of ATG12 mRNA] (PMID 34439521)
- the compound inhibits the reaction [bisphenol A results in increased expression of ATG14 mRNA] (PMID 34439521)
- the compound inhibits the reaction [hydroxyethyl methacrylate results in increased expression of ATG5 protein] (PMID 28184909)
- the compound inhibits the reaction [Lipopolysaccharides results in increased expression of BAG3 mRNA] (PMID 22020323)
- the compound inhibits the reaction [Lipopolysaccharides results in increased expression of BAG3 protein] (PMID 22020323)
- the compound inhibits the reaction [IL1B protein results in increased expression of BAX protein] (PMID 37943572)
- the compound inhibits the reaction [[Iron-Dextran Complex results in increased abundance of Iron] which results in increased expression of BAX protein] (PMID 33285147)
- the compound inhibits the reaction [Arsenic Trioxide affects the localization of BCL2 protein] (PMID 34303041)
- the compound inhibits the reaction [Arsenic Trioxide results in increased expression of BCL2 mRNA] (PMID 34303041)
- the compound inhibits the reaction [Arsenic Trioxide results in increased expression of BCL2 protein] (PMID 34303041)
- the compound inhibits the reaction [IL1B protein results in decreased expression of BCL2 protein] (PMID 37943572)
- the compound promotes the reaction [trimethyltin chloride results in decreased expression of BCL2 protein] (PMID 23423712)
- the compound affects the reaction [Sodium Benzoate results in increased expression of BCL2L11 protein] (PMID 29565269)
- the compound inhibits the reaction [bisphenol A results in increased expression of BECN1 mRNA] (PMID 34439521)
- the compound inhibits the reaction [hydroxyethyl methacrylate results in increased expression of BECN1 protein] (PMID 28184909)
- the compound inhibits the reaction [TNF protein promotes the reaction [BRD4 protein binds to CCL2 enhancer]] (PMID 25263595)
- the compound inhibits the reaction [TNF protein promotes the reaction [BRD4 protein binds to VCAM1 enhancer]] (PMID 25263595)
- the compound inhibits the reaction [IL1B protein results in increased cleavage of CASP1 protein] (PMID 37943572)
- the compound affects the reaction [Sodium Benzoate results in increased activity of CASP3 protein] (PMID 29565269)
- [the compound co-treated with Gemcitabine] affects the activity of CASP3 protein (PMID 29782821)
- the compound inhibits the reaction [Arsenic Trioxide results in increased cleavage of CASP3 protein] (PMID 34303041)
- [the compound inhibits the reaction [FAM168A results in decreased susceptibility to Cisplatin]] which results in increased cleavage of CASP3 protein (PMID 23251525)
- the compound inhibits the reaction [IL1B protein results in increased cleavage of CASP3 protein] (PMID 37943572)
- the compound inhibits the reaction [[Iron-Dextran Complex results in increased abundance of Iron] which results in increased expression of and results in increased cleavage of CASP3 protein] (PMID 33285147)
- the compound results in increased cleavage of and results in increased activity of CASP8 protein (PMID 16173963)
- the compound inhibits the reaction [hydroxyethyl methacrylate results in increased expression of CASP9 mRNA] (PMID 28184909)
- the compound inhibits the reaction [[IFNG protein co-treated with TNF protein] results in increased expression of CCL17 mRNA] (PMID 28949055)
- the compound inhibits the reaction [[TNF protein co-treated with IFNG protein] results in increased expression of and results in increased secretion of CCL17 protein] (PMID 22943853)
- the compound inhibits the reaction [[TNF protein co-treated with IFNG protein] results in increased expression of CCL17 mRNA] (PMID 22943853)
- the compound inhibits the reaction [Lipopolysaccharides results in increased expression of CCL2 mRNA] (PMID 26862037)
- the compound inhibits the reaction [Lipopolysaccharides results in increased expression of CCL2 protein] (PMID 26862037)
- the compound inhibits the reaction [TNF protein promotes the reaction [RELA protein binds to CCL2 enhancer]] (PMID 25263595)
- the compound inhibits the reaction [TNF protein results in increased expression of CCL2 protein] (PMID 17666914)
- the compound inhibits the reaction [[IFNG protein co-treated with TNF protein] results in increased expression of CCL22 mRNA] (PMID 28949055)
- the compound inhibits the reaction [Nanotubes, Carbon results in increased secretion of CCL3 protein] (PMID 29348435)
- the compound inhibits the reaction [Nanotubes, Carbon results in increased secretion of CCL5 protein] (PMID 29348435)
- the compound inhibits the reaction [Nicotine results in increased expression of CCND1 protein] (PMID 18448488)
- the compound inhibits the reaction [Particulate Matter results in decreased expression of CDH1 protein] (PMID 39189708)
- the compound inhibits the reaction [Tetradecanoylphorbol Acetate results in decreased expression of CDH1 protein] (PMID 25656647)
- the compound inhibits the reaction [Lipopolysaccharides results in increased phosphorylation of and results in increased activity of CHUK protein] (PMID 21135123)
- the compound inhibits the reaction [TNF protein results in increased expression of CHUK protein modified form] (PMID 29158255)
- the compound promotes the reaction [arsenite promotes the reaction [TP53 protein binds to CREBBP protein]] (PMID 20199942)
- HSPA9 protein promotes the reaction [the compound promotes the reaction [arsenite promotes the reaction [TP53 protein binds to CREBBP protein]]] (PMID 20199942)
- [the compound co-treated with CSF2] results in decreased activity of RELA protein (PMID 16174796)
- the compound inhibits the reaction [Particulate Matter results in increased expression of CSF2 mRNA] (PMID 29753051)
- the compound inhibits the reaction [sodium arsenite results in increased expression of CXCL1 mRNA] (PMID 24570342)
- the compound inhibits the reaction [sodium arsenite results in increased expression of CXCL2 mRNA] (PMID 24570342)
- the compound inhibits the reaction [sodium arsenite results in increased expression of CXCL3 mRNA] (PMID 24570342)
- the compound inhibits the reaction [1-hydroxy-1-hydroperoxynonane results in increased secretion of CXCL8 protein] (PMID 17366569)
- the compound inhibits the reaction [[Air Pollutants results in increased abundance of Ozone] which results in increased secretion of CXCL8 protein] (PMID 21621609)
- the compound inhibits the reaction [Capecitabine results in increased secretion of CXCL8 protein] (PMID 35147423)
- the compound inhibits the reaction [Carrageenan results in increased expression of CXCL8 mRNA] (PMID 22561171)
- the compound inhibits the reaction [Carrageenan results in increased expression of CXCL8 protein] (PMID 22561171)
- the compound inhibits the reaction [doxifluridine results in increased expression of CXCL8 mRNA] (PMID 35147423)
- the compound inhibits the reaction [doxifluridine results in increased secretion of CXCL8 protein] (PMID 35147423)
- the compound inhibits the reaction [Fluorouracil results in increased expression of CXCL8 mRNA] (PMID 35147423)
- the compound inhibits the reaction [Fluorouracil results in increased secretion of CXCL8 protein] (PMID 35147423)
- the compound inhibits the reaction [IL1B protein results in increased expression of CXCL8 mRNA] (PMID 27393034)
- the compound inhibits the reaction [IL33 protein results in increased expression of CXCL8 mRNA] (PMID 23585867)
- the compound inhibits the reaction [IL33 protein results in increased expression of CXCL8 protein] (PMID 23585867)
- the compound inhibits the reaction [Lipopolysaccharides results in increased expression of CXCL8 mRNA] (PMID 26862037)
- the compound inhibits the reaction [Lipopolysaccharides results in increased expression of CXCL8 protein] (PMID 26862037)
- the compound inhibits the reaction [nickel chloride results in increased expression of CXCL8 protein] (PMID 24080332)
- the compound inhibits the reaction [Nicotine results in increased expression of CXCL8 mRNA] (PMID 34890707)
- the compound inhibits the reaction [Nicotine results in increased secretion of CXCL8 protein] (PMID 34890707)
- the compound inhibits the reaction [Norepinephrine results in increased secretion of CXCL8 protein] (PMID 16782692)
- the compound inhibits the reaction [Particulate Matter results in increased expression of CXCL8 mRNA] (PMID 29979839)
- the compound inhibits the reaction [Particulate Matter results in increased secretion of CXCL8 protein] (PMID 27295300)
- the compound inhibits the reaction [sodium arsenite results in increased expression of CXCL8 mRNA] (PMID 24570342)
- the compound inhibits the reaction [Tetradecanoylphorbol Acetate results in increased secretion of CXCL8 protein] (PMID 17366569)
- the compound inhibits the reaction [Vehicle Emissions results in increased secretion of CXCL8 protein] (PMID 27295300)
- the compound inhibits the reaction [Zinc Acetate results in increased expression of CXCL8 protein] (PMID 24080332)
- the compound inhibits the reaction [Nicotine results in increased expression of CYP1A1 mRNA] (PMID 34171359)
- the compound inhibits the reaction [IFNG protein results in increased expression of EFEMP1 mRNA] (PMID 19208748)
- the compound inhibits the reaction [EGF protein results in increased expression of MMP9 protein] (PMID 27087131)
- the compound inhibits the reaction [Carrageenan results in increased expression of EGR1 protein] (PMID 22561171)
- the compound inhibits the reaction [IL1B promotes the reaction [EP300 protein binds to RELA protein]] (PMID 19281832)
- the compound inhibits the reaction [ERBB2 results in decreased susceptibility to Cisplatin] (PMID 21712253)
- the compound inhibits the reaction [ERBB2 results in decreased susceptibility to Doxorubicin] (PMID 21712253)
- the compound inhibits the reaction [ERBB2 results in decreased susceptibility to Etoposide] (PMID 21712253)
- the compound inhibits the reaction [ERBB2 results in decreased susceptibility to Fluorouracil] (PMID 21712253)
- the compound inhibits the reaction [ERBB2 results in decreased susceptibility to Mitoxantrone] (PMID 21712253)
- the compound inhibits the reaction [ERBB2 results in decreased susceptibility to Paclitaxel] (PMID 21712253)
- the compound inhibits the reaction [indoleacetic acid results in increased expression of F3 mRNA] (PMID 30324315)
- the compound inhibits the reaction [indoleacetic acid results in increased expression of F3 protein] (PMID 30324315)
- the compound inhibits the reaction [Aminolevulinic Acid analog results in increased phosphorylation of FADD protein] (PMID 21138480)
- the compound inhibits the reaction [FAM168A results in decreased susceptibility to Cisplatin] (PMID 23251525)
- [the compound inhibits the reaction [FAM168A results in decreased susceptibility to Cisplatin]] which results in increased cleavage of PARP1 protein (PMID 23251525)
- the compound inhibits the reaction [Palmitic Acid results in increased expression of FAS protein] (PMID 37769864)
- the compound inhibits the reaction [sodium arsenite results in decreased expression of GCLC mRNA] (PMID 35298964)
- sodium arsenite inhibits the reaction [the compound results in increased expression of GCLC protein] (PMID 35298964)
- the compound promotes the reaction [epinecidin-1, Epinephelus coioides results in increased phosphorylation of H2AX protein] (PMID 31758921)
- the compound inhibits the reaction [HDAC9 protein promotes the reaction [malondialdehyde-low density lipoprotein, human results in increased phosphorylation of NFKBIA protein]] (PMID 36322813)
- the compound inhibits the reaction [HDAC9 protein promotes the reaction [malondialdehyde-low density lipoprotein, human results in increased phosphorylation of RELA protein]] (PMID 36322813)
- the compound inhibits the reaction [[Lipopolysaccharides co-treated with HMGB1 protein] results in increased expression of TLR4 mRNA] (PMID 22014880)
- the compound inhibits the reaction [IL1B protein results in decreased expression of HMOX1 protein] (PMID 37943572)
- the compound inhibits the reaction [Resveratrol results in increased expression of HMOX1 mRNA] (PMID 15588712)
- the compound inhibits the reaction [Resveratrol results in increased expression of HMOX1 protein] (PMID 15588712)
- the compound inhibits the reaction [sodium arsenite results in increased expression of HMOX1 protein] (PMID 26404762)
- the compound inhibits the reaction [arsenite results in increased expression of HSPA9 mRNA] (PMID 20199942)
- the compound inhibits the reaction [arsenite results in increased expression of HSPA9 protein] (PMID 20199942)
- the compound inhibits the reaction [sodium arsenite results in increased expression of HSPA9 protein] (PMID 20375080)
- the compound inhibits the reaction [nickel chloride results in increased expression of ICAM1 protein] (PMID 24080332)
- the compound inhibits the reaction [Particulate Matter results in increased expression of ICAM1 protein] (PMID 25876056, 29329563)
- the compound inhibits the reaction [TNF protein results in increased expression of ICAM1 mRNA] (PMID 14572618)
- the compound inhibits the reaction [TNF protein results in increased expression of ICAM1 protein] (PMID 17666914)
- the compound inhibits the reaction [Zinc Acetate results in increased expression of ICAM1 protein] (PMID 24080332)
- the compound inhibits the reaction [IFNG protein results in increased expression of IDO1 protein] (PMID 32822738)
- the compound inhibits the reaction [IFNG protein results in increased phosphorylation of RELA protein] (PMID 32822738)
- the compound inhibits the reaction [IGF2 protein results in increased expression of STS mRNA] (PMID 24055520)
- the compound inhibits the reaction [Lipopolysaccharides results in increased phosphorylation of and results in increased activity of IKBKB protein] (PMID 21135123)
- the compound inhibits the reaction [TNF protein results in increased phosphorylation of IKBKB protein] (PMID 29158255)
- the compound inhibits the reaction [Lipopolysaccharides results in increased expression of IL10 mRNA] (PMID 21135123)
- the compound inhibits the reaction [sodium arsenite results in increased expression of IL1A mRNA] (PMID 24570342)
- the compound inhibits the reaction [IL1B protein results in decreased expression of NFE2L2 protein] (PMID 37943572)
- the compound inhibits the reaction [IL1B protein results in increased expression of IL1B mRNA] (PMID 21219853, 21219853)
- the compound inhibits the reaction [IL1B protein results in increased expression of IL6 mRNA] (PMID 37943572)
- the compound inhibits the reaction [IL1B protein results in increased expression of KEAP1 protein] (PMID 37943572)
- the compound inhibits the reaction [IL1B protein results in increased expression of NLRP3 protein] (PMID 37943572)
- the compound inhibits the reaction [IL1B protein results in increased expression of PAPPA mRNA] (PMID 24781252)
- the compound inhibits the reaction [IL1B protein results in increased expression of PYCARD protein] (PMID 37943572)
- the compound inhibits the reaction [IL1B protein results in increased expression of TNF mRNA] (PMID 37943572)
- the compound inhibits the reaction [IL1B protein results in increased expression of VCAM1 mRNA] (PMID 19281832)
- the compound inhibits the reaction [IL1B protein results in increased expression of VCAM1 protein] (PMID 19281832)
- the compound inhibits the reaction [IL1B protein results in increased phosphorylation of and affects the localization of RELA protein] (PMID 37943572)
- the compound inhibits the reaction [IL33 protein results in increased expression of IL1B mRNA] (PMID 23585867)
- the compound inhibits the reaction [IL33 protein results in increased expression of IL1B protein] (PMID 23585867)
- the compound inhibits the reaction [[nickel chloride results in increased abundance of Nickel] which results in increased expression of IL1B protein] (PMID 31943712)
- the compound inhibits the reaction [[OSM protein co-treated with IL1B protein] results in decreased methylation of IL1B promoter] (PMID 21219853, 21219853)
- the compound inhibits the reaction [sodium arsenite results in increased expression of IL1B mRNA] (PMID 24570342)
- the compound inhibits the reaction [Tetrachlorodibenzodioxin results in increased expression of IL1B mRNA] (PMID 18617548)
- the compound inhibits the reaction [TNF protein results in increased expression of and results in increased secretion of IL1B protein] (PMID 23940760)
- the compound inhibits the reaction [sodium arsenite results in increased expression of IL1R1 mRNA] (PMID 24570342)
- the compound inhibits the reaction [IL33 protein results in increased expression of IL6 mRNA] (PMID 23585867)
- the compound inhibits the reaction [IL33 protein results in increased expression of IL6 protein] (PMID 23585867)
- the compound inhibits the reaction [IL33 protein results in increased expression of TNF mRNA] (PMID 23585867)
- the compound inhibits the reaction [IL33 protein results in increased expression of TNF protein] (PMID 23585867)
- the compound inhibits the reaction [2,2,2-trichloroethanol results in increased expression of IL6 protein] (PMID 23041168)
- the compound inhibits the reaction [bisphenol A results in increased expression of IL6 mRNA] (PMID 31714645)
- the compound inhibits the reaction [cadmium sulfate results in increased secretion of IL6 protein] (PMID 22094458, 22142850)
- the compound inhibits the reaction [doxifluridine results in increased expression of IL6 mRNA] (PMID 35147423)
- the compound inhibits the reaction [doxifluridine results in increased secretion of IL6 protein] (PMID 35147423)
- the compound inhibits the reaction [Fluorouracil results in increased expression of IL6 mRNA] (PMID 35147423)
- the compound inhibits the reaction [Fluorouracil results in increased secretion of IL6 protein] (PMID 35147423)
- the compound inhibits the reaction [Galactose results in increased secretion of IL6 protein] (PMID 29412148)
- the compound inhibits the reaction [Lipopolysaccharides results in increased expression of IL6 mRNA] (PMID 26862037)
- the compound inhibits the reaction [Lipopolysaccharides results in increased expression of IL6 protein] (PMID 26862037)
- the compound inhibits the reaction [Particulate Matter results in increased expression of IL6 mRNA] (PMID 29979839)
- the compound inhibits the reaction [Particulate Matter results in increased secretion of IL6 protein] (PMID 27295300)
- the compound inhibits the reaction [sodium arsenite results in increased expression of IL6 mRNA] (PMID 24570342)
- the compound inhibits the reaction [Tobacco Smoke Pollution results in increased expression of IL6 mRNA] (PMID 23824089)
- the compound inhibits the reaction [Tobacco Smoke Pollution results in increased secretion of IL6 protein] (PMID 23824089)
- the compound inhibits the reaction [Vehicle Emissions results in increased secretion of IL6 protein] (PMID 27295300)
- the compound results in decreased susceptibility to [lipopolysaccharide, Escherichia coli O111 B4 results in increased secretion of IL6 protein] (PMID 12794122)
- IL6 protein inhibits the reaction [the compound inhibits the reaction [Tobacco Smoke Pollution results in decreased expression of MIR200C mRNA]] (PMID 23824089)
- the compound inhibits the reaction [sodium arsenite results in increased expression of LCN2 mRNA] (PMID 24570342)
- the compound inhibits the reaction [hydroxyethyl methacrylate results in increased expression of MAP1LC3B mRNA] (PMID 28184909)
- the compound inhibits the reaction [hydroxyethyl methacrylate results in increased expression of MAP1LC3B protein] (PMID 28184909)
- the compound inhibits the reaction [bisphenol A results in increased expression of MAP1LC3B2 mRNA] (PMID 34439521)
- [the compound co-treated with entinostat] results in increased phosphorylation of and results in increased activity of MAPK8 protein (PMID 15964800)
- [the compound co-treated with Vorinostat] results in increased phosphorylation of and results in increased activity of MAPK8 protein (PMID 15964800)
- the compound promotes the reaction [Lipopolysaccharides results in increased phosphorylation of and results in increased activity of MAPKAPK2 protein] (PMID 21135123)
- the compound inhibits the reaction [Arsenic Trioxide results in decreased expression of MCL1 mRNA] (PMID 32305283)
- the compound inhibits the reaction [Arsenic Trioxide results in decreased expression of MCL1 protein] (PMID 32305283)
- the compound inhibits the reaction [Lipopolysaccharides results in increased expression of MIR146A mRNA] (PMID 24863965)
- the compound inhibits the reaction [sodium arsenite results in increased expression of MIR155 mRNA] (PMID 29240254)
- the compound inhibits the reaction [Tobacco Smoke Pollution results in decreased expression of MIR200C mRNA] (PMID 23824089)
- the compound inhibits the reaction [arsenite promotes the reaction [RELA protein binds to MIR21 promoter]] (PMID 22387281)
- the compound inhibits the reaction [arsenite results in increased expression of MIR21 mRNA] (PMID 22387281)
- the compound inhibits the reaction [nickel chloride results in increased expression of MIR21 mRNA] (PMID 26026961)
- the compound inhibits the reaction [sodium arsenite results in increased expression of MIR21 mRNA] (PMID 35298964)
- the compound inhibits the reaction [Lipopolysaccharides results in increased expression of MIR942 mRNA] (PMID 30097701)
- the compound inhibits the reaction [mono-(2-ethylhexyl)phthalate results in increased expression of MMP2 mRNA] (PMID 28390675)
- the compound inhibits the reaction [mono-(2-ethylhexyl)phthalate results in increased expression of MMP2 protein] (PMID 28390675)
- the compound inhibits the reaction [Cadmium results in increased expression of MMP9 mRNA] (PMID 26514923)
- the compound inhibits the reaction [mono-(2-ethylhexyl)phthalate results in increased expression of MMP9 mRNA] (PMID 28390675)
- the compound inhibits the reaction [mono-(2-ethylhexyl)phthalate results in increased expression of MMP9 protein] (PMID 28390675)
- the compound inhibits the reaction [Tetradecanoylphorbol Acetate results in increased expression of MMP9 protein] (PMID 25656647)
- the compound inhibits the reaction [Paraquat results in increased expression of MUC5AC mRNA] (PMID 25177032)

Compound: 3-(4-methylphenylsulfonyl)-2-propenenitrile (MeSH C434003)
